Regulated entity: PIP4K2C
Type: protein
Organism: Homo sapiens
Identifier: Q8TBX8
Protein name: Phosphatidylinositol 5-phosphate 4-kinase type-2 gamma

Curated causal relations that act on it:
1. mTORC1 (complex: MTOR, RPTOR, DEPTOR, AKT1S1, MLST8) up-regulates the quantity of PIP4K2C by phosphorylation at Ser328 (LVGSYGTsPEGIGGY), Ser324 (GPPALVGsYGTSPEG).
  Evidence (PMID 25372051; Homo sapiens, HeLa cell): PIP4kγ was phosphorylated by mTORC1 and associated with the complex. Phosphorylated PIP4kγ was enriched in light microsomal vesicles, whereas the unphosphorylated form was enriched in heavy microsomal vesicles associated with the Golgi.